Seryl-Seryl-Carrier-Proteins (cpd37100) in ModelSEED biochemistry

formula C17H32N4O10PR2S, charge 1; SMILES *[NH2+][C@@H](COP(=O)([O-])OCC(C)(C)[C@@H](O)C(=O)NCCC(=O)NCCSC(=O)[C@@H]([NH3+])CO)C(*)=O

Synonyms: an L-seryl-[L-seryl-carrier protein]

MetaCyc Seryl-Seryl-Carrier-Proteins

Formed in:
- (L-Seryl)adenylate + ACP <=> AMP + H+ + Seryl-Seryl-Carrier-Proteins (rxn42453)
- ATP + L-Serine + ACP <=> PPi + AMP + Seryl-Seryl-Carrier-Proteins (rxn48285)
Consumed in:
- NAD + Seryl-Seryl-Carrier-Proteins <=> NADH + 2 H+ + 2-aminomalonyl-semialdehyde-PCP (rxn44096)
- H2O + DHB-Arginyl-Arginyl-Carrier-Proteins + Seryl-Seryl-Carrier-Proteins <=> 2 H+ + 2 ACP + N-[N'-(2,3-dihydroxybenzoyl)arginyl]serine (rxn44205)